Caption: Proposed pathway for biodegradation of Mordant Black 11 dye by Kleseilla pnemuniae MB398
Paper: Decolorization and discovery of metabolic pathway for the degradation of Mordant Black 11 dye by Klebsiella sp. MB398. Uruj Tahir, et al. Braz J Microbiol. 2021 Jun;52(2):761-771. PMC8105450, F7
Pathway figure: Decolorization and discovery of metabolic pathway for the degradation of Mordant Black 11 dye by Klebsiella sp. MB398
